#  D-malate / 3-isopropylmalate dehydrogenase (decarboxylating) (D-malate dehydrogenase [decarboxylating], dmlA, UniProt P76251)

Organism: Escherichia coli K-12
EC: 1.1.1.83

## Function
Involved in magnesium ion binding. Catalyzes the NAD(+)-dependent oxidative decarboxylation of D-malate into pyruvate. Is essential for aerobic growth on D- malate as the sole carbon source. But is not required for anaerobic D-malate utilization, although DmlA is expressed and active in those conditions. Appears to be not able to use L- tartrate as a substrate for dehydrogenation instead of D-malate.

## Reactions catalysed
3-Isopropylmalate + NAD => NADH + Hydrogen Ion + 2-Isopropyl-3-oxosuccinate